IL18R1
Organism: Homo sapiens
Identifier: Q13478
Protein name: Interleukin-18 receptor 1

Regulation collected from pathway and interaction resources:
- IL18 (Interleukin-18) activates IL18R1 [CellTalkDB, DLRP, EMBRACE, Fantom5, Guide2Pharma, HINT, HPMR, HPRD, InnateDB, Kirouac2010, Lit-BM-17, Ramilowski2015, SIGNOR, STRING, UniProt, Wang, connectomeDB2020, iTALK, scConnect; PMID 9325300, 12096920, 25261253, 25500532, 11046021, 9792649]
- IL37 (Interleukin-37) activates IL18R1 [Guide2Pharma, HPRD, InnateDB, scConnect; PMID 12096920, 25654981]
- Signalling regulators without a cited paper, each activates IL18R1: JUN, STAT4 [Wang]
- FOXP3 (Forkhead box protein P3) regulates transcription of IL18R1 [HTRIdb; PMID 20554955]
- Binding partners, no direction known: IL18RAP [HINT, HPMR, Wang; PMID 25500532, 9792649]

Intercellular roles and location: adhesion, cell adhesion, cell surface, extracellular, intracellular, plasma membrane, plasma membrane transmembrane, receptor, transmembrane, transmembrane predicted